# ESPN
Organism: Homo sapiens
Identifier: B1AK53
Protein name: Espin

Regulation collected from pathway and interaction resources:
- SMARCA4 (SWI/SNF-related matrix-associated actin-dependent regulator of chromatin subfamily A member 4) regulates transcription of ESPN [PAZAR; PMID 19505939]
- Binding partners, no direction known: MYO3A [SPIKE; PMID 19287378]

Intercellular roles and location: intracellular